MNXR142727: Dehydrodolichol diphosphate phosphatase (uterus)

Reaction: Dehydrodolichol diphosphate, human uterine homolog + 10 H2O = ditrans,polycis-pentaprenyl diphosphate + 10 phosphate
Not balanced or not checked.
Compounds:
- Dehydrodolichol diphosphate, human uterine homolog (MNXM11315; biggM:dedoldp_U), C25H44O7P2, charge 0, SMILES CC(C)=CCC/C(C)=C/CCC(C)=CCC/C(C)=C\CC/C(C)=C\COP(=O)(O)OP(=O)(O)O
- H2O (WATER; mnx:WATER), H2O, charge 0, SMILES [H]O[H]
- ditrans,polycis-pentaprenyl diphosphate (MNXM7283; chebi:81086), C25H44O7P2, charge 0, SMILES CC(C)=CCC/C(C)=C/CC/C(C)=C/CC/C(C)=C\CC/C(C)=C\COP(=O)(O)OP(=O)(O)O
- phosphate (MNXM9; chebi:43474), HO4P, charge -2, SMILES [H]OP(=O)([O-])[O-]

The same reaction in each source database:
- BiGG DEDOLP1_U (Dehydrodolichol diphosphate phosphatase (uterus)): H+ + Phosphate + 0.1 Dehydrodolichol phosphate, human uterine homolog = H2O H2O + 0.1 Dehydrodolichol diphosphate, human uterine homolog
